Left side:
- N-methyl-4-hydroxy-3,5-dimethoxyphenethylamine [N-methyl-4-hydroxy-3,5-dimethoxyphenethylaminium]: CHEBI:231777; formula C11H18NO3, charge 1; SMILES C[NH2+]CCc1cc(OC)c(O)c(OC)c1
- S-adenosyl-L-methionine [S-adenosyl-L-methionine zwitterion]: CHEBI:59789; formula C15H23N6O5S, charge 1; SMILES C[S+](CC[C@H]([NH3+])C(=O)[O-])C[C@H]1O[C@@H](n2cnc3c(N)ncnc32)[C@H](O)[C@@H]1O
Right side:
- N,N-dimethyl-4-hydroxy-3,5-dimethoxyphenethylamine [N,N-dimethyl-4-hydroxy-3,5-dimethoxyphenethylaminium]: CHEBI:231778; formula C12H20NO3, charge 1; SMILES COc1cc(CC[NH+](C)C)cc(OC)c1O
- S-adenosyl-L-homocysteine [S-adenosyl-L-homocysteine zwitterion]: CHEBI:57856; formula C14H20N6O5S, charge 0; SMILES Nc1ncnc2c1ncn2[C@@H]1O[C@H](CSCC[C@H]([NH3+])C(=O)[O-])[C@@H](O)[C@H]1O
- H(+) [hydron]: CHEBI:15378; formula H, charge 1; SMILES [H+]
Reaction SMILES (left to right): C[NH2+]CCC1=CC(OC)=C(O)C(OC)=C1.C[S+](CC[C@H]([NH3+])C(=O)[O-])C[C@H]1O[C@@H](N2C=NC3=C2N=CN=C3N)[C@H](O)[C@@H]1O>>COC1=CC(CC[NH+](C)C)=CC(OC)=C1O.NC1=NC=NC2=C1N=CN2[C@@H]1O[C@H](CSCC[C@H]([NH3+])C(=O)[O-])[C@@H](O)[C@H]1O.[H+]
Status: approved, chemically balanced.

Enzymes curated in Swiss-Prot (1 proteins, 1 organisms):
- Lophophora williamsii (Peyote) (Echinocactus williamsii): NMT1, Tyramine N-methyltransferase 1 (A0AA51VIL7; physiological direction left-to-right; experimental; PMID:38835170)

Literature: PMID:38835170

These participants make up RHEA:81031: N-methyl-4-hydroxy-3,5-dimethoxyphenethylamine + S-adenosyl-L-methionine = N,N-dimethyl-4-hydroxy-3,5-dimethoxyphenethylamine + S-adenosyl-L-homocysteine + H(+)
